Compound: 1,4-Dihydroxy-6-naphthoate
KEGG compound C17018
Also called: 5,8-Dihydroxy-2-naphthoate

## Properties
Formula: C11H8O4
Exact mass: 204.0423
Mol weight: 204.18

## Reactions
Cyclic dehypoxanthine futalosine <=> 1,4-Dihydroxy-6-naphthoate + Glycerone (R08589, EC 4.1.99.29, 1.14.-.-)
1,4-Dihydroxy-6-naphthoate <=> Menaquinone (R08596)

## Pathways
Ubiquinone and other terpenoid-quinone biosynthesis (map00130)
Metabolic pathways (map01100)
Biosynthesis of secondary metabolites (map01110)
Biosynthesis of cofactors (map01240)

## Modules
Menaquinone biosynthesis, futalosine pathway (M00930)
Menaquinone biosynthesis, modified futalosine pathway (M00931)

## Cross-references
PubChem: 96023499
ChEBI: 64254 64284
J-GLOBAL: J2.695.785K
